Reaction: H(+) (MNXM1) + PE(20:2(11Z,14Z)/18:3(9Z,12Z,15Z)) (MNXM32616) + L-serine (MNXM737787) = ethanolamine (MNXM218) + PS(20:2(11Z,14Z)/18:3(9Z,12Z,15Z)) (MNXM32617)
Mass and charge balanced.

The same reaction in each source database:
- ModelSEED: L-Serine + 1-(11Z,14Z-eicosadienoyl)-2-(9Z,12Z,15Z-octadecatrienoyl)-sn-glycero-3-phosphoethanolamine = Aminoethanol + 1-(11Z,14Z-eicosadienoyl)-2-(9Z,12Z,15Z-octadecadienoyl)-sn-glycero-3-phosphoserine

Names: L-serine-phosphatidylethanolamine phosphatidyltransferase; L-1-phosphatidylethanolamine:L-serine phosphatidyltransferase; PTDSS2 (gene name); RXN-1382.c.metaexp.CPD-8388_CPD-8402; phosphatidylserine synthase 2; serine-exchange enzyme II; RXN-1382.e.metaexp.CPD-8388_CPD-8402
EC numbers: 2.7.8.29 (L-serine-phosphatidylethanolamine phosphatidyltransferase)
Source identifiers: ModelSEED rxn23691, ModelSEED rxn37210
MetaNetX MNXR176705
